Reaction: S-sulfoglutathione (MNXM11701) + Reduced-ferredoxins (MNXM681091) = S-sulfanylglutathione (MNXM2032) + Oxidized-ferredoxins (MNXM588581)
Not balanced or not checked.
Compounds:
- S-sulfoglutathione (MNXM11701; chebi:195386), C10H17N3O9S2, charge 0, SMILES N[C@@H](CCC(=O)N[C@@H](CSS(=O)(=O)O)C(=O)NCC(=O)O)C(=O)O
- Reduced-ferredoxins (MNXM681091; seedM:cpd28082), Fe2S2*8, charge 5, SMILES [*][*][Fe+2]1([*][*])S[Fe+3]([*][*])([*][*])S1
- S-sulfanylglutathione (MNXM2032; chebi:58905), C10H16N3O6S2, charge -1, SMILES [NH3+][C@@H](CCC(=O)N[C@@H](CSS)C(=O)NCC(=O)[O-])C(=O)[O-]
- Oxidized-ferredoxins (MNXM588581; seedM:cpd27757), Fe2S2*8, charge 6, SMILES [*][*][Fe+3]1([*][*])S[Fe+3]([*][*])([*][*])S1

The same reaction in each source database:
- ModelSEED: glutathione-sulfite + Reduced-ferredoxins = S-Sulfanylglutathione + Oxidized-ferredoxins

Names: R130-RXN.c

Source identifiers: ModelSEED rxn20667
MetaNetX MNXR175681
